Pathway figure: Detraining Differentially Preserved Beneficial Effects of Exercise on Hypertension: Effects on Blood Pressure, Cardiac Function, Brain Inflammatory Cytokines and Oxidative Stress
Paper: Detraining Differentially Preserved Beneficial Effects of Exercise on Hypertension: Effects on Blood Pressure, Cardiac Function, Brain Inflammatory Cytokines and Oxidative Stress. Deepmala Agarwal, et al. PLoS One. 2012;7(12):e52569. PMC3527563, F7
Candidate Homo sapiens genes, from OCR of the figure and alias matching: NFKB2, CREB1, IL10, CREB3, CREB5, CREB3L4, IL1B, NFKB1, REL, CREB3L1, ATF2, CREB3L3, CREB3L2, TNF, CREM, RELA, ATF1, RELB

Caption: Lines with arrow represent ‘activation’ and lines with no arrow represent ‘inhibition’. It has become clear from the past several years of research that an increased production of PICs in response to overactivated RAS within the cardiovascular regulatory centers of the brain (such as paraventricular nucleus) causes increased sympathetic outflow leading to increased arterial pressure and cardiac remodeling in experimental models of hypertension. At the cellular level, PICs activate reactive oxygen species which in turn can activate various intracellular signaling pathways, including that of NFκB. Activation of NFκB induces gene transcription of PICs fostering a positive feedback mechanism, and eventually leading to the progression of hypertension. A growing body of evidence suggests that the beneficial effects of exercise in hypertension could be attributed to reduced PICs, improved cellular redox homeostasis, and downregulation of NFκB activity. A step further, in the present study, we demonstrated that transient cessation of exercise (2 weeks of detraining) abolishes the exercise-induced improvements in cardiac hypertrophy, cardiac function, anti-inflammatory cytokine (IL-10) and oxidative stress in the PVN of hypertensive rats, although, positive effects in MAP and PICs remains unchanged. Further studies are still warranted to unravel the effects of exercise and detraining on other components of the AngII-induced signaling pathway such as downstream transcription factors and sympathetic activity.
